Organism: Natronomonas pharaonis (strain ATCC 35678 / DSM 2160 / CIP 103997 / JCM 8858 / NBRC 14720 / NCIMB 2260 / Gabara) (Halobacterium pharaonis)

Member: tRNA-guanine(15) transglycosylase, gene tgtA (NP_2508A), UniProt Q3IR98, EC 2.4.2.48
  guanosine(15) in tRNA + 7-cyano-7-carbaguanine = 7-cyano-7-carbaguanosine(15) in tRNA + guanine [RHEA:43164]
  Cofactors: Zn(2+)
  Function: Exchanges the guanine residue with 7-cyano-7-deazaguanine (preQ0) at position 15 in the dihydrouridine loop (D-loop) of archaeal tRNAs.
  Evidence for the pathway: by sequence model

Pathway: archaeosine-tRNA biosynthesis (trna modification) in Natronomonas pharaonis (strain ATCC 35678 / DSM 2160 / CIP 103997 / JCM 8858 / NBRC 14720 / NCIMB 2260 / Gabara) (Halobacterium pharaonis).
